Reactions and enzymes of one metabolic pathway
- chitinase (EC 3.2.1.14) [Homo sapiens CHIA, CHIT1; Mus musculus Chia, Chit1; Saccharomyces cerevisiae S288C CTS2, CTS1, CRH1, UTR2; Escherichia coli K-12 chiA; Arabidopsis thaliana At2g43580, At2g43590, EP3, At2g43610, At2g43620, CHIB1, CHI-B, ChiC, CHI]; cellulase (EC 3.2.1.4) [Escherichia coli K-12 bcsZ; Arabidopsis thaliana At1g75680, At2g32990, At2g44540, At2g44550, At2g44560, At2g44570, At3g43860, At4g02290, At4g09740, At4g11050, CEL2, At4g23560; Bacillus subtilis subsp. subtilis str. 168 eglS]; beta-N-acetylhexosaminidase (EC 3.2.1.52) [Homo sapiens HEXA, HEXB, HEXD; Mus musculus Chil3, Hexa, Hexb, Hexd; Escherichia coli K-12 nagZ; Arabidopsis thaliana HEXO1, HEXO2, HEXO3; Bacillus subtilis subsp. subtilis str. 168 nagZ]; mannosyl-glycoprotein endo-beta-N-acetylglucosaminidase (EC 3.2.1.96) [Homo sapiens ENGASE; Mus musculus Engase; Arabidopsis thaliana ENGASE1, ENGASE2; Bacillus subtilis subsp. subtilis str. 168 lytD]: N,N',N''-triacetylchitotriose + H2O = N-acetyl-D-glucosamine + N,N'-diacetylchiotobiose
   note: natural substrates
   ids: MetaCyc RXN-12626; BRENDA BS115843
- chitinase (EC 3.2.1.14) [Homo sapiens CHIA, CHIT1; Mus musculus Chia, Chit1; Saccharomyces cerevisiae S288C CTS2, CTS1, CRH1, UTR2; Escherichia coli K-12 chiA; Arabidopsis thaliana At2g43580, At2g43590, EP3, At2g43610, At2g43620, CHIB1, CHI-B, ChiC, CHI]; protein O-GlcNAcase (EC 3.2.1.169) [Homo sapiens OGA; Mus musculus Oga]; beta-glucosidase (EC 3.2.1.21) [Homo sapiens GBA3; Escherichia coli K-12 bglX; Arabidopsis thaliana BGLU1, BGLU2, BGLU3, BGLU4, BGLU5, BGLU6, BGLU7, BGLU8, BGLU9, BGLU10, BGLU11, BGLU12]; beta-N-acetylhexosaminidase (EC 3.2.1.52) [Homo sapiens HEXA, HEXB, HEXD; Mus musculus Chil3, Hexa, Hexb, Hexd; Escherichia coli K-12 nagZ; Arabidopsis thaliana HEXO1, HEXO2, HEXO3; Bacillus subtilis subsp. subtilis str. 168 nagZ]: GlcNAc beta(1-4)GlcNAc + H2O = N-acetyl-D-glucosamine + N-acetyl-D-glucosamine
   note: natural substrates
   ids: KEGG R00022,R06141; MetaCyc RXN-12625; SABIO-RK 615; BRENDA BS259847,BS412085
- chitinase (EC 3.2.1.14) [Homo sapiens CHIA, CHIT1; Mus musculus Chia, Chit1; Saccharomyces cerevisiae S288C CTS2, CTS1, CRH1, UTR2; Escherichia coli K-12 chiA; Arabidopsis thaliana At2g43580, At2g43590, EP3, At2g43610, At2g43620, CHIB1, CHI-B, ChiC, CHI]: chitin + H2O = chitodextrin
   note: natural substrates
   ids: MetaCyc 3.2.1.14-RXN
- lytic chitin monooxygenase (EC 1.14.99.53): chitin + dioxygen + reduced two electron carrier = [(1rarr4)-beta-N-acetyl-D-glucosaminyl]n-(1rarr4)-2-(acetylamino)-2-deoxy-D-glucono-1,5-lactone + chitodextrin + oxidized electron carrier + H2O
   note: natural substrates, generic, polymer
   ids: MetaCyc RXN-18080
- endo-chitodextinase (EC 3.2.1.202): chitodextrin + H2O = N,N'-diacetylchitobiose + N,N,N''-triacetylchitotriose
   note: natural substrates
   ids: MetaCyc RXN-12623
- no enzyme assigned: chitodextrin = chitodextrin
   note: natural substrates
   ids: MetaCyc TRANS-RXN-323
Gene names in square brackets are Swiss-Prot proteins with that EC number.

Pathway: chitin degradation II (Vibrio) (MetaCyc pathway; reactions matched in BKMS-react)